MNXR201186: reaction in the MetaNetX namespace

Reaction: diphosphate (MNXM11) + NADP(+) (MNXM5) + AMP (MNXM728294) + heptanal (MNXM8711) = H(+) (MNXM1) + ATP (MNXM3) + NADPH (MNXM738702) + heptanoate (MNXM7416)
Mass and charge balanced.
Compounds:
- diphosphate (MNXM11; chebi:33019), HO7P2, charge -3, SMILES [H]OP(=O)([O-])OP(=O)([O-])[O-]
- NADP(+) (MNXM5; chebi:58349), C21H25N7O17P3, charge -3, SMILES NC(=O)C1=CC=C[N+]([C@@H]2O[C@H](COP(=O)([O-])OP(=O)([O-])OC[C@H]3O[C@@H](N4C=NC5=C4N=CN=C5N)[C@H](OP(=O)([O-])[O-])[C@@H]3O)[C@@H](O)[C@H]2O)=C1
- AMP (MNXM728294; chebi:456215), C10H12N5O7P, charge -2, SMILES NC1=NC=NC2=C1N=CN2[C@@H]1O[C@H](COP(=O)([O-])[O-])[C@@H](O)[C@H]1O
- heptanal (MNXM8711; chebi:34787), C7H14O, charge 0, SMILES CCCCCCC=O
- H(+) (MNXM1; mnx:PROTON), H, charge 1, SMILES [H+]
- ATP (MNXM3; chebi:30616), C10H12N5O13P3, charge -4, SMILES NC1=NC=NC2=C1N=CN2[C@@H]1O[C@H](COP(=O)([O-])OP(=O)([O-])OP(=O)([O-])[O-])[C@@H](O)[C@H]1O
- NADPH (MNXM738702; chebi:57783), C21H26N7O17P3, charge -4, SMILES NC(=O)C1=CN([C@@H]2O[C@H](COP(=O)([O-])OP(=O)([O-])OC[C@H]3O[C@@H](N4C=NC5=C4N=CN=C5N)[C@H](OP(=O)([O-])[O-])[C@@H]3O)[C@@H](O)[C@H]2O)C=CC1
- heptanoate (MNXM7416; chebi:32362), C7H13O2, charge -1, SMILES CCCCCCC(=O)[O-]

The same reaction in each source database:
- Rhea 68928: heptanoate + NADPH + ATP + H(+) = heptanal + AMP + diphosphate + NADP(+)
